Protein complexes predicted from mass spectrometry experiments, hu.MAP 3.0, confidence level 6 of 6 (1 is the highest)
Organism: Homo sapiens

Complex 15250.1: IDO2, ZNF410, FGF13, KLF12
Complex 15251.1: FOXN3, RFX1, FOXN2, RFX2, RFX3, AK3, FBXL3
Complex 15252.1: RTTN, RTKN2, MICALL1, VSIR
Complex 15253.1: UGT1A9, RTL9, UGT1A7, UGT1A10, UGT1A8
Complex 15254.1: BCLAF3, KRT75, LSM14A, PRMT8
Complex 15255.1: ACADM, TST, TMEM184A
Complex 15256.1: C2orf68, SMG6, GNE
Complex 15257.1: TBKBP1, CXCL1, CXCL2, CXCL3, TRAF2, TRAF1, BIRC3, BIRC2, IKBKE, TANK, AZI2, DIABLO, TBK1
Complex 15258.1: C2CD2L, TMEM97, TMTC2, OR10J5, B3GNT4, PCDHB16, PCDHB8, PCDHB10, MYRF, PCDHB9, PCDHB7, PCDHB5, PCDHB4, PCDHB3, PCDHB2, PCDHB13, PCDHGA6
Complex 15259.1: SP100, SERINC3, RILPL1, CMIP, GPR119, ZNF706
Complex 15260.1: WASHC1, FOS, JUN, ETS2, ATF2, FOSL1, FOSL2, JUNB, JUND, ATF7, EGR1, ATF3, VARS1, EEF1D, ETV5, ETV1, UBE2E1, FOSB, CEBPG, CREB5, DET1, STK40, COP1, TRIB2, UBE2E2, TRIB1, BACH2, BATF3
Complex 15261.1: DIAPH2, SUN2
Complex 15262.1: WNT3, PIGB
Complex 15263.1: TBX18, BLVRA, ASIC5, TBX20
Complex 15264.1: CSDE1, EIF4H, SZRD1, LARP6, C11orf68, GEMIN7, ZNFX1, STRAP
Complex 15265.1: CCL5, MYG1
Complex 15266.1: FBN1, NTN5, ZNF331
Complex 15267.1: C20orf203, CNRIP1
Complex 15268.1: DCTN6, PRKCB, DEFB127
Complex 15269.1: NIPA1, TMEM263, ABHD14B
Complex 15270.1: DEPDC5, NPRL3, SAMTOR, SZT2, TMCO4, NPRL2, ITFG2, KICS2, KPTN
Complex 15271.1: PRDX3, PRDX1
Complex 15272.1: BNIP3L, ENPEP, BNIP3
Complex 15273.1: UPK2, LY75
Complex 15274.1: ODAM, SOX14, EPB42, NISCH
Complex 15275.1: HCN1, HCN3, HCN4
Complex 15276.1: MAF1, RAD54B
Complex 15277.1: MYBPHL, H3-4, PLEKHA6
Complex 15278.1: ADGRB1, NUDT22, SPATA7
Complex 15279.1: MCF2L2, HIC2
Complex 15280.1: LONRF2, ZFYVE1
Complex 15281.1: FAHD1, FAM81B
Complex 15282.1: EPHA5, C22orf42, SLC22A8
Complex 15283.1: TDP2, DUSP2, SPMIP5
Complex 15284.1: BRICD5, ERVMER34-1
Complex 15285.1: GLT8D1, FAM3D
Complex 15286.1: TCN2, ARL13A, INTS11, INTS12, INTS4, INTS14, PLEKHA5, INTS9, INTS13, INTS10, TAS2R7, INTS6
Complex 15287.1: CER1, ADA, PRPF39, TRNAU1AP
Complex 15288.1: C21orf91, TBC1D30
Complex 15289.1: DYNC1I1, DYNC1LI2, DNAL4, DYNLT3, PCBP4, DYNLL1, DYNLT1, DYNC1I2, DYNC1H1, LETM2, ANKRD20A1, WWC2, STOX1, N4BP2, ZNF710, DYNLT5, DYNC2I1, DYNLT2B, DYNC2I2, DYNLL2, CDADC1, WDR13, DYNLRB1, KCNQ5, STOX2, ZNF608, C2CD2, DYNC1LI1
